Pdss2 (MGI:MGI:1918615)
Organism: Mus musculus
Type: Gene Ontology causal activity model

Annotated activities:
- Pdss2 acts causally upstream of or within regulation of body fluid levels [PMID 5098070]
- Pdss2 has protein binding; input Pdss1 [PMID 16262699]
Other statements:
- Pdss2 (contributes to all-trans-nonaprenyl-diphosphate synthase (geranyl-diphosphate specific) activity) [PMID 16262699]
- Pdss2 (located in mitochondrion) [PMID 18614015]